protein O-mannosylation II (mammals, core M1 and core M2)

6 reactions in ModelSEED biochemistry, ordered through shared intermediates.

1. dolichyl-phosphate-mannose-protein mannosyltransferase (rxn17495): CPD-171 + General-Protein-Substrates <=> DOLICHOLP + O-D-MANNOSYL-PROTEIN. EC 2.4.1.109
2. dolichyl-phosphate mannose synthase (rxn17615): GDP-mannose + DOLICHOLP <=> GDP + CPD-171. EC 2.4.1.83
3. - (rxn32904): CPD-171 [inside] <=> CPD-171 [outside]
4. unnamed reaction (rxn46652): CPD-171 + Protein-L-serine-or-L-threonine <=> H+ + DOLICHOLP + O-D-MANNOSYL-PROTEIN. EC 2.4.1.109
5. unnamed reaction (rxn42496): UDP-N-acetylglucosamine + O-D-MANNOSYL-PROTEIN <=> UDP + H+ + GlcNAc-b2-O-D-mannosyl-Protein. EC 2.4.1.M30
6. unnamed reaction (rxn44315): UDP-N-acetylglucosamine + GlcNAc-b2-O-D-mannosyl-Protein <=> UDP + H+ + GlcNAc-b2-GlcNAc-b6-O-D-mannosyl-Protein

Classes: Protein Glycosylation; Protein Modification; Glycan Biosynthesis; Macromolecule Modification; Glycan Pathways; Carbohydrate Biosynthesis